MNXR193716: reaction in the MetaNetX namespace

Reaction: alpha-D-Glc-(1->4)-alpha-D-GalNAc-(1->3)-alpha-D-GlcNAc-PP-undecaprenol (MNXM1132537) + dTDP-3-acetamido-3,6-dideoxy-alpha-D-galactopyranose (MNXM5142) = beta-D-FucNAc-(1->6)-alpha-D-Glc-(1->4)-alpha-D-GalNAc-(1->3)-alpha-D-GlcNAc-PP-undecaprenol (MNXM1132575) + dTDP (MNXM152) + H(+) (MNXM1)
Mass and charge balanced.
Compounds:
- alpha-D-Glc-(1->4)-alpha-D-GalNAc-(1->3)-alpha-D-GlcNAc-PP-undecaprenol (MNXM1132537; metacycM:CPD-23798), C77H126N2O22P2, charge -2, SMILES CC(=O)N[C@H]1[C@@H](O[C@H]2[C@H](O)[C@@H](CO)O[C@H](OP(=O)([O-])OP(=O)([O-])OC/C=C(/C)CC/C=C(/C)CC/C=C(/C)CC/C=C(/C)CC/C=C(/C)CC/C=C(/C)CC/C=C(/C)CC/C=C(/C)CC/C=C(/C)CC/C=C(/C)CCC=C(C)C)[C@@H]2NC(C)=O)O[C@H](CO)[C@H](O[C@H]2O[C@H](CO)[C@@H](O)[C@H](O)[C@H]2O)[C@@H]1O
- dTDP-3-acetamido-3,6-dideoxy-alpha-D-galactopyranose (MNXM5142; chebi:63676), C18H27N3O15P2, charge -2, SMILES CC(=O)N[C@H]1[C@@H](O)[C@@H](C)O[C@H](OP(=O)([O-])OP(=O)([O-])OC[C@H]2O[C@@H](N3C=C(C)C(=O)NC3=O)C[C@@H]2O)[C@@H]1O
- beta-D-FucNAc-(1->6)-alpha-D-Glc-(1->4)-alpha-D-GalNAc-(1->3)-alpha-D-GlcNAc-PP-undecaprenol (MNXM1132575; metacycM:CPD-23841), C85H139N3O26P2, charge -2, SMILES CC(=O)N[C@H]1[C@@H](O)[C@@H](C)O[C@@H](OC[C@H]2O[C@H](O[C@@H]3[C@H](O)[C@@H](NC(C)=O)[C@@H](O[C@H]4[C@H](O)[C@@H](CO)O[C@H](OP(=O)([O-])OP(=O)([O-])OC/C=C(/C)CC/C=C(/C)CC/C=C(/C)CC/C=C(/C)CC/C=C(/C)CC/C=C(/C)CC/C=C(/C)CC/C=C(/C)CC/C=C(/C)CC/C=C(/C)CCC=C(C)C)[C@@H]4NC(C)=O)O[C@@H]3CO)[C@H](O)[C@@H](O)[C@@H]2O)[C@@H]1O
- dTDP (MNXM152; chebi:58369), C10H13N2O11P2, charge -3, SMILES CC1=CN([C@H]2C[C@H](O)[C@@H](COP(=O)([O-])OP(=O)([O-])[O-])O2)C(=O)NC1=O
- H(+) (MNXM1; mnx:PROTON), H, charge 1, SMILES [H+]
EC numbers: 2.4.1

The same reaction in each source database:
- MetaCyc RXN-22176: dTDP-3-acetamido-3-deoxy-alpha-D-fucose + alpha-D-Glc-(1->4)-alpha-D-GalNAc-(1->3)-alpha-D-GlcNAc-PP-undecaprenol => dTDP + beta-D-FucNAc-(1->6)-alpha-D-Glc-(1->4)-alpha-D-GalNAc-(1->3)-alpha-D-GlcNAc-PP-undecaprenol + H+
